Possible Homo sapiens genes, matched automatically to the figure's text: PEMT, PC, HLA-DRB1, CBS

Caption: Normal hepatic methionine metabolism. In transmethylation reactions, 5-methyltetrahydrofolate (5-MTHF) is substrate with homocysteine in the vitamin B-12–dependent methionine synthase (MS) reaction to yield tetrahydrofolate (THF) and methionine. In the alternative betaine hydroymethyltransferase (BHMT) reaction, betaine is substrate with homocysteine to yield methionine and dimethylglycine (DMG). Methionine is substrate for methionine adenosyltransferase (MAT) to produce S-adenosylmethionine (SAM), the substrate and methyl donor for all methyltransferases (MT) reactions including those for DNA and histones. Phosphatidylethanolamine (PE) is substrate with SAM for phosphatidylethanolamine methyltransferases (PEMT) to yield phosphatidylcholine (PC). Glycine-n-methyltransferase (GNMT) (not shown in figure) converts glycine to sarcosine. S-adenosylhomocysteine (SAH) is produced by all MT reactions, and is substrate for the bidirectional enzyme SAH hydrolase (SAHH), which yields homocysteine in the forward direction, or SAH when excess homocysteine is substrate for the reverse direction. In the transsulfuration pathway, cystathionine β synthase (CβS) is vitamin B-6–dependent and is facilitated by SAM as the initial step in reduction of homocysteine to yield cystathionine, which is then substrate for vitamin B-6–dependent cystathionase to yield cysteine and α-aminobutyrate (ABU) and ultimately glutathione (GSH).
Paper: Vitamin-Dependent Methionine Metabolism and Alcoholic Liver Disease. Charles H. Halsted, et al. Adv Nutr. 2011 Sep;2(5):421-427. PMC3183592, F1
Pathway figure: Normal hepatic methionine metabolism
